# Ces2a (Pyrethroid hydrolase Ces2a, Q8K3R0), Rattus norvegicus

Lipid metabolism enzyme curated in SwissLipids (SLP:000001456). Curated reactions: 1.

- all-trans-retinyl palmitate + H2O => hexadecanoate + H+ + all-trans-retinol [RHEA:13934]